PDS5A: pathway-derived functional interactions
Reactome functional interaction network. Organism: Homo sapiens.

- PDS5A is acted on by [catalysis, same complex, shared input] PLK1.
- PDS5A is acted on by [catalysis] CCNB1, CCNB2, CDK1, ESCO1, ESCO2, ESPL1.
- PDS5A is acted on by [expression control, same complex, shared input] RAD21.
- PDS5A is acted on by [expression control] CTCF.
- PDS5A is functionally linked, without direction, to [same complex, shared input] AHCTF1, AURKB, B9D2, BIRC5, BUB1, BUB1B, BUB3, CDC20, CDCA5, CDCA8, CENPA, CENPC, CENPE, CENPF, CENPH, CENPI, CENPK, CENPL, CENPM, CENPN, CENPO, CENPP, CENPQ, CENPS, CENPT, CENPU, CKAP5, CLASP1, CLASP2, CLIP1, DSN1, DYNC1H1, DYNC1I1, DYNC1I2, DYNC1LI1, DYNC1LI2, DYNLL1, DYNLL2, ERCC6L, INCENP, ITGB3BP, KIF18A, KIF2A, KIF2B, KIF2C, KNL1, KNTC1, MAD1L1, MAD2L1, MAPRE1, MAU2, MIS12, NDC80, NDE1, NDEL1, NIPBL, NSL1, NUDC, NUF2, NUP107, NUP133, NUP160, NUP37, NUP43, NUP85, NUP98, PAFAH1B1, PMF1, PPP1CC, RANBP2, RANGAP1, RCC2, RPS27, SEC13, SEH1L, SGO1, SGO2, SKA1, SKA2, SMC1A, SMC3, SPC24, SPC25, SPDL1, STAG1, STAG2, TAOK1, WAPL, XPO1, ZW10, ZWILCH, ZWINT.